Caption: Pro-oxidant effects of intravenously administered high-dose vitamin C. Intravenous administration (I.V.) of high-dose vitamin C (plasma ascorbate levels >1 mM) induces cytotoxic effects against cancer cells through different mechanisms of action. Ascorbate reacts with Fe3+ via Fenton reaction leading to the formation of Fe2+ that, by reacting with H2O2, produces highly damaging hydroxyl radicals. In the blood, H2O2 is eliminated by ROS scavenger systems [e.g., the glutathione peroxidase (GPx) and catalase] present on the erythrocyte membrane. In the extracellular matrix of the tumor microenvironment, hydroxyl radical accumulation can induce direct damage to cell membrane by lipid peroxidation; H2O2 can also enter into the cell by diffusion. Vitamin C enters into the cell by using different transporters: (1) via SVCT2 as ascorbate; (2) via GLUTs as DHA produced by ascorbate oxidation. Inside the cells, DHA is converted back to ascorbate decreasing GSH activity and NADPH. Tumor cells contain higher levels of labile iron (Fe2+) due to altered iron metabolism and high intracellular concentrations of ascorbate may favor the release of Fe2+ from ferritin. Tumors may also secrete in the extracellular matrix high amounts of ferritin from which Fe2+ can be released either directly by ascorbate or indirectly through the production of O2. ROS accumulation induces ATP depletion and causes cancer cell death as a consequence of DNA damage, GAPDH inhibition and NAD+ depletion, metabolism alteration due to glycolysis blockade, tricarboxylic acid cycle (TCA) disruption and shift toward the pentose phosphate pathway (PPP).
Paper: High-Dose Vitamin C: Preclinical Evidence for Tailoring Treatment in Cancer Patients. Manuela Giansanti, et al. Cancers (Basel). 2021 Mar;13(6):1428. PMC8003833, F3
Pathway figure: Pro-oxidant effects of intravenously administered high-dose vitamin C
